Reaction: a (1->4)-alpha-D-glucan = a glycogen
Not balanced or not checked.
Compounds:
- a (1->4)-alpha-D-glucan (MNXM733514; metacycM:1-4-alpha-D-Glucan), C24H40O21*2, charge 0, SMILES [*]O[C@H]1O[C@H](CO)[C@@H](O[C@H]2O[C@H](CO)[C@@H](O[C@H]3O[C@H](CO)[C@@H](O[C@H]4O[C@H](CO)[C@@H](O[*])[C@H](O)[C@H]4O)[C@H](O)[C@H]3O)[C@H](O)[C@H]2O)[C@H](O)[C@H]1O
- a glycogen (MNXM738128; metacycM:Glycogens), C204H340O171*2, charge 0, SMILES [*]O[C@H]1O[C@H](CO)[C@@H](O[C@H]2O[C@H](CO[C@H]3O[C@H](CO)[C@@H](O[C@H]4O[C@H](CO)[C@@H](O[C@H]5O[C@H](CO)[C@@H](O[C@H]6O[C@H](CO)[C@@H](O[C@H]7O[C@H](CO)[C@@H](O[C@H]8O[C@H](CO)[C@@H](O[C@H]9O[C@H](CO)[C@@H](O[C@H]%10O[C@H](CO)[C@@H](O)[C@H](O)[C@H]%10O)[C@H](O)[C@H]9O)[C@H](O)[C@H]8O)[C@H](O)[C@H]7O)[C@H](O)[C@H]6O)[C@H](O)[C@H]5O)[C@H](O)[C@H]4O)[C@H](O)[C@H]3O)[C@@H](O[C@H]3O[C@H](CO)[C@@H](O[C@H]4O[C@H](CO)[C@@H](O[C@H]5O[C@H](CO)[C@@H](O[C@H]6O[C@H](CO)[C@@H](O[C@H]7O[C@H](CO)[C@@H](O[C@H]8O[C@H](CO)[C@@H](O[C@H]9O[C@H](CO[C@H]%10O[C@H](CO)[C@@H](O[C@H]%11O[C@H](CO)[C@@H](O[C@H]%12O[C@H](CO)[C@@H](O[C@H]%13O[C@H](CO[C@H]%14O[C@H](CO)[C@@H](O[C@H]%15O[C@H](CO)[C@@H](O[C@H]%16O[C@H](CO)[C@@H](O[C@H]%17O[C@H](CO)[C@@H](O[C@H]%18O[C@H](CO)[C@@H](O[C@H]%19O[C@H](CO)[C@@H](O[C@H]%20O[C@H](CO)[C@@H](O[C@H]%21O[C@H](CO)[C@@H](O)[C@H](O)[C@H]%21O)[C@H](O)[C@H]%20O)[C@H](O)[C@H]%19O)[C@H](O)[C@H]%18O)[C@H](O)[C@H]%17O)[C@H](O)[C@H]%16O)[C@H](O)[C@H]%15O)[C@H](O)[C@H]%14O)[C@@H](O[C@H]%14O[C@H](CO)[C@@H](O[C@H]%15O[C@H](CO)[C@@H](O[C@H]%16O[C@H](CO)[C@@H](O[C@H]%17O[C@H](CO)[C@@H](O)[C@H](O)[C@H]%17O)[C@H](O)[C@H]%16O)[C@H](O)[C@H]%15O)[C@H](O)[C@H]%14O)[C@H](O)[C@H]%13O)[C@H](O)[C@H]%12O)[C@H](O)[C@H]%11O)[C@H](O)[C@H]%10O)[C@@H](O[C@H]%10O[C@H](CO)[C@@H](O[*])[C@H](O)[C@H]%10O)[C@H](O)[C@H]9O)[C@H](O)[C@H]8O)[C@H](O)[C@H]7O)[C@H](O)[C@H]6O)[C@H](O)[C@H]5O)[C@H](O)[C@H]4O)[C@H](O)[C@H]3O)[C@H](O)[C@H]2O)[C@H](O)[C@H]1O

The same reaction in each source database:
- MetaCyc: a (1->4)-alpha-D-glucan => a glycogen

Names: 1,4-alpha-glucan branching enzyme
EC numbers: 2.4.1.18 (1,4-alpha-glucan branching enzyme)
Source identifiers: MetaCyc GLYCOGEN-BRANCH-RXN
MetaNetX MNXR115941
